Text mining of the figure suggests these Homo sapiens genes: STAT1, STAT2, STAT3, SYK, SRC

Caption: Mechanistic pathway depicting TREM-1–mediated inflammatory signaling in ligature-induced periodontitis: PGLYRP1 from plaque/bacterial infection serves as ligand to activate the TREM-1 signaling in neutrophils and macrophages. This initiates epigenetic activation of TREM-1-PGLYRP1-IL1β signaling pathway with downstream phosphorylation cascades, involving SYK, SRC, activating STAT3 and promoting nucleated IL1β and IL17A expression. Concurrently, IL-17A induces increase in RANKL/OPG ratio, leading to dysregulated bone homeostasis. STATs activation and PGLYRP1-induced inflammation contribute to dysregulated bone resorption and alveolar bone loss
Paper: Triggering Receptor Expressed on Myeloid Cells-1 (TREM-1) in Inflammation and Disease: Mechanisms, Therapeutic Potential, and Future Directions. Neerja Trivedi, et al. Int J Mol Sci. 2025 Nov;26(21). PMC12608911, F6
Pathway figure: Mechanistic pathway depicting TREM-1–mediated inflammatory signaling in ligature-induced periodontitis: PGLYRP1 from plaque/bacterial infection serves as ligand to activate the TREM-1 signaling in neutrophils and macrophages
